# ATMIN
Organism: Homo sapiens
Identifier: O43313
Protein name: ATM interactor

Regulation collected from pathway and interaction resources:
- ATM (Serine-protein kinase ATM) activates ATMIN [BioGRID, SPIKE; PMID 17525732, 15933716, 18728389, 20975950]
- Binding partners, no direction known: ATR [SPIKE; PMID 18728389]; CHEK2 [SPIKE; PMID 18728389]

Intercellular roles and location: intracellular